Candidate Homo sapiens genes, from OCR of the figure and alias matching: VEGFC, INHBA, VEGFB, INHBB, VEGFA, IL6, FN1, PGF, VEGFD

Caption: Stress-elicited extrinsic phenotypes (SEEPs). In human mammary epithelial cells with an intact p16/Rb pathway (HMEC, green cells), DNA damage (or telomere malfunction) causes cell-cycle arrest and is self-limiting. In contrast, the same type of damage in human mammary epithelial cells with a compromised p16/Rb pathway (vHMEC, red cells) results in the activin A-dependent induction of COX-2 and continued cell proliferation []. Activin A can drive increased COX-2 expression in adjacent epithelial cells [] and fibroblasts (tan cells; current work) via paracrine signaling. Fibroblasts adjacent to epithelial cells with telomere malfunction, or exposed to activin A or PGE2, upregulate a number of genes to induce cell-extrinsic phenotypes associated with a protumorigenic microenvironment, as shown [,]. Collectively, these factors can alter the extracellular matrix, induce angiogenesis, increase immune cell influx, drive cell proliferation, damage DNA, facilitate the switch to anaerobic metabolism, and promote cell motility [,,,,,,-].
Paper: Cell-extrinsic consequences of epithelial stress: activation of protumorigenic tissue phenotypes. Colleen A Fordyce, et al. Breast Cancer Res. 2012;14(6):R155-R155. PMC3786321, F8
Pathway figure: Stress-elicited extrinsic phenotypes
